arabidopsis anthocyanin A5 (cpd33515) in ModelSEED biochemistry

formula C44H45O25, charge -1, mass 975.84; SMILES O=C([O-])CC(=O)OC[C@H]1O[C@@H](Oc2cc([O-])cc3[o+]c(-c4ccc(O)c(O)c4)c(O[C@@H]4O[C@H](COC(=O)C=Cc5ccc(O)cc5)[C@@H](O)[C@H](O)[C@H]4O[C@@H]4OC[C@@H](O)[C@H](O)[C@H]4O)cc23)[C@H](O)[C@@H](O)[C@@H]1O; InChIKey JKGXHHXZZLNEGD-XINMMMEUSA-M

Synonyms: cyanidin 3-O-[2"-O-(xylosyl)-6"-O-(4-coumaroyl) glucoside] 5-O-malonylglucoside; cyanidin 3-O-[2"-O-(xylosyl)-6"-O-(p-coumaroyl) glucoside] 5-O-malonylglucoside

MetaCyc CPD-16538

Formed in:
- Malonyl-CoA + arabidopsis anthocyanin A3 <=> CoA + arabidopsis anthocyanin A5 (rxn42456)
Consumed in:
- 1-O-Sinapoyl-beta-D-glucose + arabidopsis anthocyanin A5 <=> D-Glucose + arabidopsis anthocyanin A9 (rxn43743)